MNXR95872: Acyl-phosphate:glycerol-3-phosphate acyltransferase (C16:0)

Reaction: Hexadecanoyl-phosphate (n-C16:0) (MNXM147481) + sn-glycerol 3-phosphate (MNXM66) = 1-hexadecanoyl-sn-glycero-3-phosphate (MNXM732965) + phosphate (MNXM9)
Not balanced or not checked.
Compounds:
- Hexadecanoyl-phosphate (n-C16:0) (MNXM147481; biggM:hdcap)
- sn-glycerol 3-phosphate (MNXM66; chebi:57597), C3H7O6P, charge -2, SMILES O=P([O-])([O-])OC[C@H](O)CO
- 1-hexadecanoyl-sn-glycero-3-phosphate (MNXM732965; chebi:57518), C19H37O7P, charge -2, SMILES CCCCCCCCCCCCCCCC(=O)OC[C@@H](O)COP(=O)([O-])[O-]
- phosphate (MNXM9; chebi:43474), HO4P, charge -2, SMILES [H]OP(=O)([O-])[O-]

The same reaction in each source database:
- BiGG APG3PAT160 (Acyl-phosphate:glycerol-3-phosphate acyltransferase (C16:0)): 1-hexadecanoyl-sn-glycerol 3-phosphate + H+ + Phosphate = Glycerol 3-phosphate + Hexadecanoyl-phosphate (n-C16:0)
